MNXR120519: reaction in the MetaNetX namespace

Reaction: L-leucine (MNXM1106761) + proto-zwittermicin A-L-alanyl-[PKS] (MNXM165090) + O2 (MNXM735438) + NADPH (MNXM738702) + L-methionine (MNXM738804) = proto-zwittermicin A (MNXM165089) + pyruvoyl-L-leucyl-L-methionine (MNXM168950) + a holo acp domain within a [polyketide synthase] (MNXM3339) + NADP(+) (MNXM5) + 2 H2O (WATER)
Not balanced or not checked.
EC numbers: 2.3.1

The same reaction in each source database:
- MetaCyc RXN-16941: proto-zwittermicin A-L-alanyl-[PKS] + L-leucine + L-methionine + dioxygen + NADPH => proto-zwittermicin A + pyruvoyl-L-leucyl-L-methionine + NADP+ + 2 H2O + a holo acp domain within a [polyketide synthase]
